# 4-hydroxybutanoyl-CoA hydro-lyase
KEGG reaction R10782

Equation:
4-Hydroxybutyryl-CoA <=> Crotonoyl-CoA + H2O

Compounds:
  H2O (C00001, H2O)
  Crotonoyl-CoA (C00877, C25H40N7O17P3S)
  4-Hydroxybutyryl-CoA (C11062, C25H42N7O18P3S)

Substrate-product pairs:
  Crotonoyl-CoA / 4-Hydroxybutyryl-CoA (RC03277)

Pathways:
  Butanoate metabolism (map00650)
  Other carbon fixation pathways (map00720)
  Metabolic pathways (map01100)
  Microbial metabolism in diverse environments (map01120)
  Carbon metabolism (map01200)

Modules:
  Dicarboxylate-hydroxybutyrate cycle (M00374)
  Hydroxypropionate-hydroxybutylate cycle (M00375)

Enzymes:
  4-hydroxybutanoyl-CoA dehydratase (EC 4.2.1.120)

Orthologs:
  4-hydroxybutyryl-CoA dehydratase / vinylacetyl-CoA-Delta-isomerase (abfD, K14534)

Cross-references:
  RHEA: 26533
